Organism: Clostridium cochlearium

Sub-pathway: acetate and pyruvate from L-glutamate
Step 1 of 4: Glutamate mutase epsilon subunit, gene glmE, UniProt P80077, EC 5.4.99.1
  (2S,3S)-3-methyl-L-aspartate = L-glutamate [RHEA:12857] PMID:1315276, PMID:7880251
  Cofactors: adenosylcob(III)alamin
  Regulation: Competitively inhibited by (2S,4S)-4-fluoroglutamate, 2-methyleneglutarate, (2R,3RS)-3-fluoroglutamate and (S)-3-methylitaconate.
  Evidence for the pathway: by sequence model
Step 1 of 4: Glutamate mutase sigma subunit, gene glmS, UniProt P80078, EC 5.4.99.1
  (2S,3S)-3-methyl-L-aspartate = L-glutamate [RHEA:12857] PMID:7880251, PMID:8013871
  Cofactors: adenosylcob(III)alamin
  Regulation: Competitively inhibited by (2S,4S)-4-fluoroglutamate, 2-methyleneglutarate, (2R,3RS)-3-fluoroglutamate and (S)-3-methylitaconate.
  Function: Catalyzes the carbon skeleton rearrangement of L-glutamate to L-threo-3-methylaspartate ((2S,3S)-3-methylaspartate).
  Evidence for the pathway: by sequence model

Pathway: L-glutamate degradation via mesaconate pathway (amino-acid degradation) in Clostridium cochlearium.
